OptFlux repository model iRsp1095: Taurine and hypotaurine metabolism
Organism: an organism that the file does not name
3 reactions.

1. aminotransferase (RXN1085)
   Taurine + Pyruvate <=> L-Alanine + Sulfoacetaldehyde  (cytosol)

2. sulfoacetaldehyde acetyltransferase (RXN0870)
   Orthophosphate + Sulfoacetaldehyde => Sulfite + Acetylphosphate + H  (cytosol)

3. FAD dependent oxidoreductase (RXN0871)
   2-Oxoglutarate + Taurine + Oxygen => Sulfite + Succinate + H + Aminoacetaldehyde + CO2  (cytosol)